HMS2 regulon
Saccharomyces cerevisiae S288c, YEASTRACT+

Systematic name: YJR147W
Product: Hms2p
Targets: 115 genes: 44 with DNA binding evidence, 72 with expression evidence, 1 with both
Sign: positive means that the factor raises the gene's expression

Chip-on-chip (direct evidence; Harbison 2004, PMID 15343339). Strain S288c. Genes bound (1):
YDR210C-D

ChIP (direct evidence; PMID 35579426). Strain CRY1. Condition: Medium depleted for inositol. Genes bound (1):
INO1

Chip-on-chip (direct evidence; Harbison 2004, PMID 15343339). Strain S288c. Condition: YPD medium; mid-log phase. Genes bound (43):
TYR1, FEN2, RAD28, MIX14, EMC10, YOS9, VPS41, MRX10, MGP12, INM2, SRP101, TIR1, PRP22, ERG28, RAD3, YFH7, BUB1, MGA1, DAP2, RPI1, NUP159, KCH1, EMC2, BIR1, BAT2,
STE3, YKR040C, UTH1, TCB3, SPO20, STB4, HEF3, ESF2, TRS33, ABP140, YOR263C, RBL2, RAD17, SUT2, LOA1, TAZ1, YER138C, YDR210C-D

Microarray analysis - wt vs TF mutant (indirect evidence; Reimand 2010, PMID 20385592). Strain S288c. Condition: YPD medium; mid-log phase. Genes positively regulated (1):
YDR034C-D

Microarray analysis - WT vs TF Deletion (indirect evidence; Reimand 2010, PMID 20385592). Strain BY4741; S288C; R1158. Condition: Standard YPD conditions Dataset ewxtracted from The Longhorn Array Database (LAD). Transcription factor gene deletion. Genes negatively regulated (32):
PHO5, PHO89, HXT15, GDH2, INH1, PEX19, PSA1, PBP4, PHM6, PEP7, YDR491C, RPO41, ZRT1, SKI8, YGR050C, SPL2, IMA3, NRE1, GSM1, MCD4, YLR297W, REC102, APT1, RCH1, COA6,
TGL3, SUI1, IZH4, GYP5, SSA3, YBL044W, YFL013W-A

Microarray analysis - WT vs TF Deletion (indirect evidence; Reimand 2010, PMID 20385592). Strain BY4741; S288C; R1158. Condition: Standard YPD conditions Dataset ewxtracted from The Longhorn Array Database (LAD). Transcription factor gene deletion. Genes positively regulated (39):
AIM6, CTH1, YER138W-A, YFL068W, YFR006W, YGL024W, ARG4, YHR095W, YCK1, YHR219W, YIL060W, APQ12, PIR5, YJR146W, HMS2, BAT2, SHE2, PHD1, CAP1, XDJ1, FAR10, YLR345W, MSN2, FPY1, DML1,
DFG5, YRF1-6, PDR17, POP2, WHI2, UFE1, SPR1, YRF1-7, PUS1, SWI1, PDH1, TIP1, YDR365W-B, YPL257W-B
